Organism: Mus musculus
Source: PhosphoSitePlus kinase-substrate dataset
Notation: residue and position, then seven residues on each side, with modifiable residues in lower case

Substrates (2):
- Brca1 (breast cancer 1, early onset): S971 QSVSPIRsSIKTDNR (in vivo, human kinase)
- Trim28 (tripartite motif-containing 28): S473 SGMkRsRsGEGEVSG (in vivo, human kinase)

Kinase: Chek2 (checkpoint kinase 2)
